NAD de novo biosynthesis III (MetaCyc pathway; reactions matched in BKMS-react)

- NAD+ synthase (EC 6.3.1.5) [Escherichia coli K-12 nadE; Bacillus subtilis subsp. subtilis str. 168 nadE]; NAD+ synthase (glutamine-hydrolysing) (EC 6.3.5.1) [Homo sapiens NADSYN1; Mus musculus Nadsyn1; Saccharomyces cerevisiae S288C QNS1; Arabidopsis thaliana At1g55090]: ATP + deamido-NAD+ + L-glutamine + H2O = AMP + diphosphate + NAD+ + L-glutamate
   note: natural substrates, nucleotide
   ids: KEGG R00257; MetaCyc NAD-SYNTH-GLN-RXN; BRENDA BR147
- nicotinate-nucleotide diphosphorylase (carboxylating) (EC 2.4.2.19) [Homo sapiens QPRT; Mus musculus Qprt; Saccharomyces cerevisiae S288C BNA6; Escherichia coli K-12 nadC; Arabidopsis thaliana QPT; Bacillus subtilis subsp. subtilis str. 168 nadC]: beta-nicotinate D-ribonucleotide + diphosphate + CO2 = pyridine-2,3-dicarboxylate + 5-phospho-alpha-D-ribose 1-diphosphate
   note: natural substrates
   ids: KEGG R03348; MetaCyc QUINOPRIBOTRANS-RXN; SABIO-RK 3155; BRENDA BR47506
- nicotinamide-nucleotide adenylyltransferase (EC 2.7.7.1) [Homo sapiens NMNAT1, NMNAT2, NMNAT3; Mus musculus Nmnat1, Nmnat2, Nmnat3; Saccharomyces cerevisiae S288C NMA1, NMA2, POF1; Escherichia coli K-12 nadR; Arabidopsis thaliana NMNAT]; nicotinate-nucleotide adenylyltransferase (EC 2.7.7.18) [Homo sapiens NMNAT1, NMNAT2, NMNAT3; Mus musculus Nmnat1, Nmnat2, Nmnat3; Saccharomyces cerevisiae S288C NMA1, NMA2; Escherichia coli K-12 nadD; Arabidopsis thaliana NMNAT; Bacillus subtilis subsp. subtilis str. 168 nadD]: ATP + beta-nicotinate D-ribonucleotide = diphosphate + deamido-NAD+
   note: natural substrates
   ids: KEGG R03005; MetaCyc NICONUCADENYLYLTRAN-RXN; SABIO-RK 11646,2857; BRENDA BR47865
- quinolinate synthase (EC 2.5.1.72) [Escherichia coli K-12 nadA; Arabidopsis thaliana QS; Bacillus subtilis subsp. subtilis str. 168 nadA]: glycerone phosphate + iminosuccinate = pyridine-2,3-dicarboxylate + 2 H2O + phosphate
   note: natural substrates
   ids: KEGG R04292; MetaCyc QUINOLINATE-SYNTHA-RXN; BRENDA BR48966
- no enzyme assigned; aspartate dehydrogenase (EC 1.4.1.21): L-aspartate + NADP+ = 2-iminosuccinate + NADPH + H+
   note: the first step of two-step reaction (see R07165, R07407+R13023); natural substrates
   ids: KEGG R07407; MetaCyc RXN-22981; BRENDA BR53441
- aspartate dehydrogenase (EC 1.4.1.21); no enzyme assigned: L-aspartate + NAD+ = 2-iminosuccinate + NADH + H+
   note: the first step of two-step reaction (see R07164, R07410+R13023); natural substrates
   ids: KEGG R07410; MetaCyc RXN-22981_WOP; BRENDA BR53441_WOP
- NAD+ synthase (EC 6.3.1.5) [Escherichia coli K-12 nadE; Bacillus subtilis subsp. subtilis str. 168 nadE]; NAD+ synthase (glutamine-hydrolysing) (EC 6.3.5.1) [Homo sapiens NADSYN1; Mus musculus Nadsyn1; Saccharomyces cerevisiae S288C QNS1; Arabidopsis thaliana At1g55090]: ATP + deamido-NAD+ + NH3 = AMP + diphosphate + NAD+
   note: natural substrates
   ids: KEGG R00189; MetaCyc NAD-SYNTH-NH3-RXN; SABIO-RK 13688; BRENDA BR96
Gene names in square brackets are Swiss-Prot proteins with that EC number.